Target: MEDAG
Organism: Homo sapiens
Identifier: Q5VYS4
Protein name: Mesenteric estrogen-dependent adipogenesis protein

Regulation collected from pathway and interaction resources:
AR (Androgen receptor) regulates transcription of MEDAG [HTRIdb; PMID 20610535]

Intercellular roles and location: intracellular